Rubixanthin
KEGG compound C08611

[Properties]
Formula: C40H56O
Exact mass: 552.4331
Mol weight: 552.87

[Classification]
Lipids > PR  Prenol lipids > PR01 Isoprenoids > PR0107 C40 isoprenoids (tetraterpenes)
Phytochemical compounds > Terpenoids > Carotenoids and apocarotenoids > Carotenoids

[Cross-references]
CAS: 3763-55-1
PubChem: 10804
ChEBI: 8907
LIPIDMAPS: LMPR01070281
KNApSAcK: C00003785
NIKKAJI: J8.245G
